Skp2: innate immunity interactions
Curated in InnateDB. Organism: Mus musculus.

- Cdh1 interacts with Skp2 (physical association). anti bait coimmunoprecipitation, vascular associated smooth muscle cell, aorta, PMID 24115035; affinity chromatography technology, PMID 24115035
- Skp2 interacts with Nfkb2 (physical association). chromatin immunoprecipitation assay, vascular associated smooth muscle cell, aorta, PMID 24115035